maleylpyruvate hydrolase
KEGG ortholog K20758
Symbol: hbzF
EC: 3.7.1.23

## Reactions catalysed
Maleylpyruvate + H2O <=> Maleic acid + Pyruvate (R11257)

## Pathways
Tyrosine metabolism (map00350)
Metabolic pathways (map01100)

## Functional classification
Enzymes > 3. Hydrolases > 3.7  Acting on carbon-carbon bonds > 3.7.1  In ketonic substances > 3.7.1.23  maleylpyruvate hydrolase

## Cross-references
COG: COG0179
GO: 0102054

## References
Liu K et al. HbzF catalyzes direct hydrolysis of maleylpyruvate in the gentisate pathway of Pseudomonas alcaligenes NCIMB 9867. Appl Environ Microbiol 79:1044-7 (2013) doi:10.1128/AEM.02931-12
